Reaction: UDP + 2 H(+) + an anthocyanidin 3-O-beta-D-sambubioside = UDP-alpha-D-xylose + an anthocyanidin 3-O-beta-D-glucoside
Mass and charge balanced.

The same reaction in each source database:
- KEGG: UDP-D-xylose + Anthocyanidin 3-O-beta-D-glucoside <=> UDP + Anthocyanidin 3-O-beta-D-sambubioside
- Rhea: an anthocyanidin 3-O-beta-D-glucoside + UDP-alpha-D-xylose = an anthocyanidin 3-O-beta-D-sambubioside + UDP + 2 H(+)

Names: UDP-alpha-D-xylose:anthocyanidin-3-O-beta-D-glucoside 2'''-O-xylosyltransferase; anthocyanidin 3-O-glucoside 2'''-O-xylosyltransferase
EC numbers: 2.4.2.51 (anthocyanidin 3-O-glucoside 2'''-O-xylosyltransferase)
Source identifiers: KEGG R10256, Rhea 35443
MetaNetX MNXR150782
